VASH1 (Homo sapiens): relations recorded in Comparative Toxicogenomics Database
Pathway Commons computed the links between genes from records about chemicals. Many just mean that two genes share a chemical or a treatment in the cited papers.

VASH1 has its expression controlled by NOG [PMID 27188386].
VASH1 is affected by 17beta-estradiol [PMID 20660070]; 2,2',5,5'-tetrachlorobiphenyl [PMID 36804509]; 2-methylcholine [PMID 21179406]; 5-aza-2'-deoxycytidine [PMID 23300844]; Arsenic [PMID 18414638]; Arsenic Trioxide [PMID 22521957]; Delta(9)-tetrahydrocannabinol [PMID 29691375]; FR900359 [PMID 37730182]; N(alpha)-methyl-L-tryptophan [PMID 31054353]; S-(1,2-dichlorovinyl)-L-cysteine [PMID 35811015]; acrylamide [PMID 32763439]; aflatoxin B1 [PMID 21641981]; benzo[a]pyrene [PMID 27901495]; cisplatin [PMID 23300844]; diazinon [PMID 22964155]; dorsomorphin [PMID 27188386]; entinostat [PMID 26272509, 27188386]; folic acid [PMID 21867686, 25629700]; fonofos [PMID 22847954]; gold molecular entity [PMID 34973136]; lipopolysaccharide [PMID 35811015]; mercury dibromide [PMID 26272509, 27188386]; parathion [PMID 22847954]; phenylmercury acetate [PMID 26272509, 27188386]; progesterone [PMID 20660070].
VASH1 is affected by terbufos [PMID 22847954]; trichostatin A [PMID 24935251]; valproic acid [PMID 23179753, 26272509, 27188386]; zoledronic acid [PMID 20977926].